References for The Synthetic Ion Channel with Redox-active Ferrocene (ICRF) Family (TC 1.D.44)
============================================================

Tsikolia, M., A.C. Hall, C. Suarez, Z.O. Nylander, S.M. Wardlaw, M.E. Gibson, K.L. Valentine, L.N. Onyewadume, D.A. Ahove, M. Woodbury, M.M. Mongare, C.D. Hall, Z. Wang, B. Draghici, and A.R. Katritzky. (2009). Synthesis and characterization of a redox-active ion channel supporting cation flux in lipid bilayers. Org Biomol Chem 7: 3862-3870.